Reaction: cyclo(L-leucyl-L-leucyl) + 2 a tRNALeu = 2 an L-leucyl-[tRNALeu]
Not balanced or not checked.
Compounds:
- cyclo(L-leucyl-L-leucyl) (MNXM104156; chebi:67269), C12H22N2O2, charge 0, SMILES CC(C)C[C@@H]1NC(=O)[C@H](CC(C)C)NC1=O
- a tRNALeu (MNXM90880; metacycM:LEU-tRNAs), C28H34N11O21P3*, charge -3, SMILES [*]OP(=O)([O-])OC[C@H]1O[C@@H](N2C=CC(N)=NC2=O)[C@H](O)[C@@H]1OP(=O)([O-])OC[C@H]1O[C@@H](N2C=CC(N)=NC2=O)[C@H](O)[C@@H]1OP(=O)([O-])OC[C@H]1O[C@@H](N2C=NC3=C(N)N=CN=C32)[C@H](O)[C@@H]1O
- an L-leucyl-[tRNALeu] (MNXM8390; metacycM:Charged-LEU-tRNAs), C34H46N12O22P3*, charge -2, SMILES [*]OP(=O)([O-])OC[C@H]1O[C@@H](N2C=CC(N)=NC2=O)[C@H](O)[C@@H]1OP(=O)([O-])OC[C@H]1O[C@@H](N2C=CC(N)=NC2=O)[C@H](O)[C@@H]1OP(=O)([O-])OC[C@H]1O[C@@H](N2C=NC3=C(N)N=CN=C32)[C@H](OC(=O)[C@@H]([NH3+])CC(C)C)[C@@H]1O

The same reaction in each source database:
- MetaCyc: 2 an L-leucyl-[tRNALeu] => cyclo(L-leucyl-L-leucyl) + 2 a tRNALeu + 2 H+
- ModelSEED: 2 Charged-LEU-tRNAs = 2 H+ + 2 LEU-tRNAs + Cyclo(L-leucyl-L-leucyl)

Names: cyclo(L-leucyl-L-leucyl) synthase
EC numbers: 2.3.2.22 (cyclo(L-leucyl-L-leucyl) synthase)
Source identifiers: MetaCyc RXN8J2-80, ModelSEED rxn45534
MetaNetX MNXR123808
